Organism: Burkholderia mallei (strain NCTC 10229)

Member: 2-dehydro-3-deoxyphosphooctonate aldolase, gene kdsA (BMA10229_A3124), UniProt A2SAU6, EC 2.5.1.55
  D-arabinose 5-phosphate + phosphoenolpyruvate + H2O = 3-deoxy-alpha-D-manno-2-octulosonate-8-phosphate + phosphate [RHEA:14053]
  Location: Cytoplasm
  Evidence for the pathway: by sequence model
Member: 3-deoxy-manno-octulosonate cytidylyltransferase, gene kdsB (BMA10229_A1048), UniProt A2S515, EC 2.7.7.38
  3-deoxy-alpha-D-manno-oct-2-ulosonate + CTP = CMP-3-deoxy-beta-D-manno-octulosonate + diphosphate [RHEA:23448]
  Location: Cytoplasm
  Evidence for the pathway: by sequence model

Pathway: lipopolysaccharide biosynthesis (bacterial outer membrane biogenesis) in Burkholderia mallei (strain NCTC 10229).
